MNXR137135: ala-L-asp-L transport via proton symport

Reaction: PMF [side 1] + L-alanyl-L-aspartate [side 1] = PMF [side 2] + L-alanyl-L-aspartate [side 2]
Mass and charge balanced. Transport between compartments.
Compounds:
- PMF (MNXM01; mnx:PMF), H, charge 1, SMILES [H+]
- L-alanyl-L-aspartate (MNXM1369380; chebi:74363), C7H11N2O5, charge -1, SMILES C[C@H]([NH3+])C(=O)N[C@@H](CC(=O)[O-])C(=O)[O-]

The same reaction in each source database:
- ModelSEED rxn12628 (ala-L-asp-L transport via proton symport): H+ [outside] + ala-L-asp-L [outside] = H+ [inside] + ala-L-asp-L [inside]
